Automatic matches of the figure's words to Homo sapiens gene names (unchecked): CYP51A1, CYP46A1, CYP27A1, CYP8B1, CYP39A1, CYP7B1
Automatic matches of the figure's words to Mus musculus gene names (unchecked): Cyp46a1, Cyp27a1, Cyp8b1, Cyp39a1, Cyp7b1

Caption: A. Good prognosis colorectal cancers. CYP51A1, CYP27A1, CYP2R1, CYP46A1, CYP39A1 and CYP8B1 expression profile is low. This results in a lower concentration of oxysterols. Low oxysterol levels have less impact on promoting tumour invasion, metastasis, tumour cell survival and growth leading to a better survival outcome. However, increased expression of CYP7B1 correlates with good prognosis and this has been observed in breast cancer and prostate cancer. B. Poor prognosis colorectal cancers. CYP51A1, CYP27A1, CYP2R1, CYP46A1, CYP39A1 and CYP8B1 expression is increased in comparison with good prognostic tumours. This results in a significant increase in oxysterols. Oxysterols promote invasion and metastasis through LRX target genes and facilitates tumour cell survival and growth through immune system evasion and chemo-attraction of proangiogenic neutrophils.
Paper: Characterisation of the oxysterol metabolising enzyme pathway in mismatch repair proficient and deficient colorectal cancer. Rebecca Swan, et al. Oncotarget. 2016 Jul 19;7(29):46509-46527. PMC5216813, F6
Pathway figure: Characterisation of the oxysterol metabolising enzyme pathway in mismatch repair proficient and deficient colorectal cancer
